EC 1.1.2.11: glucoside 3-dehydrogenase (cytochrome c)

Reaction catalysed:
- a D-glucoside + 2 Fe(III)-[cytochrome c] = a 3-dehydro-D-glucoside + 2 Fe(II)-[cytochrome c] + 2 H(+)
Other names: D-aldohexopyranoside dehydrogenase; D-glucoside 3-dehydrogenase; hexopyranoside-cytochrome c oxidoreductase
Comments:
- This bacterial enzyme acts on D-glucose, D-galactose, D-glucosides and D-galactosides, but the best substrates are disaccharides with a glucose moiety at the non-reducing end.
- It consists of two subunits, a catalytic subunit that contains an FAD cofactor and an iron-sulfur cluster, and a "hitch-hiker" subunit containing a signal peptide for translocation into the periplasm.
- A dedicated c-type cytochrome protein serves as an electron acceptor, transferring the electrons from the catalytic subunit to the cell's electron transfer chain. cf. EC 1.1.99.13.
Class: Oxidoreductases (EC 1.-.-.-) > Acting on the CH-OH group of donors (EC 1.1.-.-) > With a cytochrome as acceptor (EC 1.1.2.-)
Rhea reactions: a D-glucoside + 2 Fe(III)-[cytochrome c] = a 3-dehydro-D-glucoside + 2 Fe(II)-[cytochrome c] + 2 H(+) (RHEA:71659)
